Pathway: isopentenyl diphosphate biosynthesis via DXP pathway
Organism: Xanthomonas oryzae pv. oryzae (strain KACC10331 / KXO85)

Class: Isoprenoid biosynthesis

Sub-pathway: isopentenyl diphosphate from 1-deoxy-D-xylulose 5-phosphate
Step 1 of 6: 1-deoxy-D-xylulose 5-phosphate reductoisomerase, gene dxr (XOO1970), UniProt Q5H1E7, EC 1.1.1.267
  1-deoxy-D-xylulose 5-phosphate + NADPH + H(+) => 2-C-methyl-D-erythritol 4-phosphate + NADP(+) [RHEA:13717]
  Cofactors: Mg(2+), Mn(2+)
  Function: Catalyzes the NADPH-dependent rearrangement and reduction of 1-deoxy-D-xylulose-5-phosphate (DXP) to 2-C-methyl-D-erythritol 4-phosphate (MEP).
  Evidence for the pathway: by sequence model
Step 2 of 6: 2-C-methyl-D-erythritol 4-phosphate cytidylyltransferase, gene ispD (XOO2961), UniProt Q5GYK6, EC 2.7.7.60
  2-C-methyl-D-erythritol 4-phosphate + CTP + H(+) = 4-CDP-2-C-methyl-D-erythritol + diphosphate [RHEA:13429]
  Evidence for the pathway: by sequence model
Step 3 of 6: 4-diphosphocytidyl-2-C-methyl-D-erythritol kinase, gene ispE (XOO3604), UniProt Q5GWR3, EC 2.7.1.148
  4-CDP-2-C-methyl-D-erythritol + ATP = 4-CDP-2-C-methyl-D-erythritol 2-phosphate + ADP + H(+) [RHEA:18437]
  Function: Catalyzes the phosphorylation of the position 2 hydroxy group of 4-diphosphocytidyl-2C-methyl-D-erythritol.
  Evidence for the pathway: by sequence model
Step 4 of 6: 2-C-methyl-D-erythritol 2,4-cyclodiphosphate synthase, gene ispF (XOO2960), UniProt Q5GYK7, EC 4.6.1.12
  4-CDP-2-C-methyl-D-erythritol 2-phosphate = 2-C-methyl-D-erythritol 2,4-cyclic diphosphate + CMP [RHEA:23864]
  Cofactors: a divalent metal cation
  Evidence for the pathway: by sequence model
Step 5 of 6: 4-hydroxy-3-methylbut-2-en-1-yl diphosphate synthase (flavodoxin), gene ispG (XOO2229), UniProt Q5H0N8, EC 1.17.7.3
  (2E)-4-hydroxy-3-methylbut-2-enyl diphosphate + oxidized [flavodoxin] + H2O + 2 H(+) = 2-C-methyl-D-erythritol 2,4-cyclic diphosphate + reduced [flavodoxin] [RHEA:43604]
  Cofactors: [4Fe-4S] cluster
  Function: Converts 2C-methyl-D-erythritol 2,4-cyclodiphosphate (ME-2,4cPP) into 1-hydroxy-2-methyl-2-(E)-butenyl 4-diphosphate.
  Evidence for the pathway: by sequence model
Step 6 of 6: 4-hydroxy-3-methylbut-2-enyl diphosphate reductase, gene ispH (XOO1628), UniProt Q5H2D9, EC 1.17.7.4
  isopentenyl diphosphate + 2 oxidized [2Fe-2S]-[ferredoxin] + H2O = (2E)-4-hydroxy-3-methylbut-2-enyl diphosphate + 2 reduced [2Fe-2S]-[ferredoxin] + 2 H(+) [RHEA:24488]
  dimethylallyl diphosphate + 2 oxidized [2Fe-2S]-[ferredoxin] + H2O = (2E)-4-hydroxy-3-methylbut-2-enyl diphosphate + 2 reduced [2Fe-2S]-[ferredoxin] + 2 H(+) [RHEA:24825]
  Cofactors: [4Fe-4S] cluster
  Function: Catalyzes the conversion of 1-hydroxy-2-methyl-2-(E)-butenyl 4-diphosphate (HMBPP) into a mixture of isopentenyl diphosphate (IPP) and dimethylallyl diphosphate (DMAPP). Acts in the terminal step of the DOXP/MEP pathway for isoprenoid precursor biosynthesis.
  Evidence for the pathway: by sequence model
